Pathway: L-methionine biosynthesis via de novo pathway
Organism: Cereibacter sphaeroides (strain ATCC 17029 / ATH 2.4.9) (Rhodobacter sphaeroides)

Class: Amino-acid biosynthesis

Sub-pathway: O-acetyl-L-homoserine from L-homoserine
Step 1 of 1: Homoserine O-acetyltransferase, gene metAA (Rsph17029_1640), UniProt A3PK84, EC 2.3.1.31
  L-homoserine + acetyl-CoA = O-acetyl-L-homoserine + CoA [RHEA:13701]
  Location: Cytoplasm
  Evidence for the pathway: by sequence model
